Sqstm1: innate immunity interactions
Curated in InnateDB. Organism: Mus musculus.

- Sqstm1 physically associates with Nlrc4 (physical association). coimmunoprecipitation, fibroblast, adipose tissue, PMID 24374573
- Sqstm1 physically associates with Nlrp3 (physical association). coimmunoprecipitation, fibroblast, adipose tissue, PMID 24374573
- Sqstm1 physically associates with Nlrp3 (physical association). coimmunoprecipitation, macrophage, peritoneal macrophage, PMID 24374573